TUBA1B
Organism: Homo sapiens

Complexes listed under this subunit:
- CLIP1, TUBA1B [PDB; PDB:2e4h]
- TUBA1B, TUBB2B [PDB; PDB:6e7c]
- TUBA1B, VASH2, SVBP [PDB; PDB:6j4v]
- TUBA1B, VASH1, SVBP [PDB; PDB:6j8o]
- TUBA1B x2, TUBB3 x2, MATCAP1 x2 [PDB; PDB:7z6s]
- TUBA1B x2, VASH2, SVBP, TUBB2B x4 [PDB; PDB:7zcw]
- TUBA1B x6, TUBB3 x6, MAPRE3 x2 [PDB; PDB:9f3s, PDB:9f3r, PDB:7sj9]
- HT_SC_Cluster384: TUBAL3, TUBA3C, TUBA3D, TUBA1B, TUBA4A, TUBA3E, TUBA1A, GBF1, TUBA1C, TUBA8 [Compleat]
- TUBA1B x8, TUBB3 x8 [PDB; PDB:8vt7, PDB:7pjf, PDB:7sj7, PDB:6e7b, PDB:9f3b, PDB:7sj8, PDB:5ij0, PDB:7m18]
- HT_SC_Cluster120: TUBAL3, UBR5, TUBA3C, TUBA3D, ME2, IARS1, ME1, TUBA1B, TUBA4A, ME3, TUBA3E, TUBA1A, HUWE1, TUBA1C, TUBA8 [Compleat]